Organism: Escherichia coli (strain K12)

Member: Anaerobic nitric oxide reductase transcription regulator NorR, gene norR (b2709), UniProt P37013
  Function: Required for the expression of anaerobic nitric oxide (NO) reductase, acts as a transcriptional activator for at least the norVW operon. Activation also requires sigma-54. Not required for induction of the aerobic NO-detoxifying enzyme NO dioxygenase. Binds to the promoter region of norVW, to a consensus target sequence, GT-(N7)-AC, which is highly conserved among proteobacteria.
Member: Anaerobic nitric oxide reductase flavorubredoxin, gene norV (b2710), UniProt Q46877
  Cofactors: Fe cation, FMN
  Location: Cytoplasm
  Function: Anaerobic nitric oxide reductase; uses NADH to detoxify nitric oxide (NO), protecting several 4Fe-4S NO-sensitive enzymes. Has at least 2 reductase partners, only one of which (NorW, flavorubredoxin reductase) has been identified. NO probably binds to the di-iron center; electrons enter from the reductase at rubredoxin and are transferred sequentially to the FMN center and the di-iron center. Also able to function as an aerobic oxygen reductase.
Member: Nitric oxide reductase FlRd-NAD(+) reductase, gene norW (b2711), UniProt P37596, EC 1.18.1.-
  2 reduced [nitric oxide reductase rubredoxin domain] + NAD(+) + H(+) = 2 oxidized [nitric oxide reductase rubredoxin domain] + NADH [RHEA:42960]
  Cofactors: FAD
  Location: Cytoplasm
  Function: One of at least two accessory proteins for anaerobic nitric oxide (NO) reductase. Reduces the rubredoxin moiety of NO reductase.

Pathway: nitric oxide reduction (nitrogen metabolism) in Escherichia coli (strain K12).
